Reaction catalysed:
- 3'-dephospho-CoA + GTP = GDP + CoA + H(+)
Rhea reactions: 3'-dephospho-CoA + GTP = GDP + CoA + H(+) (RHEA:61156)
Pathways recorded on its proteins:
- Cofactor biosynthesis; coenzyme A biosynthesis (61)

Swiss-Prot proteins (61 in 61 organisms):
- Aeropyrum pernix (strain ATCC 700893 / DSM 11879 / JCM 9820 / NBRC 100138 / K1): APE_0256 (Q9YFJ2)
- Archaeoglobus fulgidus (strain ATCC 49558 / DSM 4304 / JCM 9628 / NBRC 100126 / VC-16): AF_1115 (O29150)
- Caldivirga maquilingensis (strain ATCC 700844 / DSM 13496 / JCM 10307 / IC-167): Cmaq_1963 (A8MBP6)
- Cenarchaeum symbiosum (strain A): CENSYa_0966 (A0RW81)
- Desulfurococcus amylolyticus (strain DSM 18924 / JCM 16383 / VKM B-2413 / 1221n) (Desulfurococcus kamchatkensis): DKAM_1343 (B8D6D8)
- Haloarcula marismortui (strain ATCC 43049 / DSM 3752 / JCM 8966 / VKM B-1809) (Halobacterium marismortui): rrnAC2831 (Q5UYR8)
- Halobacterium salinarum (strain ATCC 29341 / DSM 671 / R1): OE_3871R (B0R6Y3)
- Haloquadratum walsbyi (strain DSM 16790 / HBSQ001): HQ_1339A (Q18KI2)
- Halorubrum lacusprofundi (strain ATCC 49239 / DSM 5036 / JCM 8891 / ACAM 34): Hlac_2394 (B9LSM2)
- Hyperthermus butylicus (strain DSM 5456 / JCM 9403 / PLM1-5): Hbut_0437 (A2BJZ2)
- Ignicoccus hospitalis (strain KIN4/I / DSM 18386 / JCM 14125): Igni_0082 (A8A8L4)
- Korarchaeum cryptofilum (strain OPF8): Kcr_1362 (B1L6M9)
- Metallosphaera sedula (strain ATCC 51363 / DSM 5348 / JCM 9185 / NBRC 15509 / TH2): Msed_2239 (A4YIX5)
- Methanobrevibacter smithii (strain ATCC 35061 / DSM 861 / OCM 144 / PS): Msm_0195 (A5UJM2)
- Methanocaldococcus jannaschii (strain ATCC 43067 / DSM 2661 / JAL-1 / JCM 10045 / NBRC 100440) (Methanococcus jannaschii): MJ0395 (Q57838)
- Methanocella arvoryzae (strain DSM 22066 / NBRC 105507 / MRE50): UNCMA_21560 (Q0W6G4)
- Methanococcoides burtonii (strain DSM 6242 / NBRC 107633 / OCM 468 / ACE-M): Mbur_2282 (Q12TT4)
- Methanococcus aeolicus (strain ATCC BAA-1280 / DSM 17508 / OCM 812 / Nankai-3): Maeo_0282 (A6UTP9)
- Methanococcus maripaludis (strain C5 / ATCC BAA-1333): MmarC5_1195 (A4FZ59)
- Methanococcus maripaludis (strain C6 / ATCC BAA-1332): MmarC6_0469 (A9A6J1)
- Methanococcus maripaludis (strain C7 / ATCC BAA-1331): MmarC7_1439 (A6VJ76)
- Methanococcus maripaludis (strain DSM 14266 / JCM 13030 / NBRC 101832 / S2 / LL): MMP0442 (Q6M030)
- Methanococcus vannielii (strain ATCC 35089 / DSM 1224 / JCM 13029 / OCM 148 / SB): Mevan_1427 (A6US51)
- Methanocorpusculum labreanum (strain ATCC 43576 / DSM 4855 / Z): Mlab_0656 (A2SR73)
- Methanoculleus marisnigri (strain ATCC 35101 / DSM 1498 / JR1): Memar_2244 (A3CXR7)
- Methanopyrus kandleri (strain AV19 / DSM 6324 / JCM 9639 / NBRC 100938): MK1453 (Q8TVD9)
- Methanoregula boonei (strain DSM 21154 / JCM 14090 / 6A8): Mboo_0243 (A7I4V4)
- Methanosarcina acetivorans (strain ATCC 35395 / DSM 2834 / JCM 12185 / C2A): MA_3694 (Q8TJT3)
- Methanosarcina barkeri (strain Fusaro / DSM 804): Mbar_A0283 (Q46FS5)
- Methanosarcina mazei (strain ATCC BAA-159 / DSM 3647 / Goe1 / Go1 / JCM 11833 / OCM 88) (Methanosarcina frisia): MM_0598 (Q8PZ96)
- Methanosphaera stadtmanae (strain ATCC 43021 / DSM 3091 / JCM 11832 / MCB-3): Msp_0622 (Q2NGN3)
- Methanosphaerula palustris (strain ATCC BAA-1556 / DSM 19958 / E1-9c): Mpal_0601 (B8GFC4)
- Methanospirillum hungatei JF-1 (strain ATCC 27890 / DSM 864 / NBRC 100397 / JF-1): Mhun_2865 (Q2FTM6)
- Methanothermobacter thermautotrophicus (strain ATCC 29096 / DSM 1053 / JCM 10044 / NBRC 100330 / Delta H) (Methanobacterium thermoautotrophicum): MTH_266 (O26366)
- Methanothrix thermoacetophila (strain DSM 6194 / JCM 14653 / NBRC 101360 / PT) (Methanosaeta thermophila): Mthe_1323 (A0B8S7)
- Natronomonas pharaonis (strain ATCC 35678 / DSM 2160 / CIP 103997 / JCM 8858 / NBRC 14720 / NCIMB 2260 / Gabara) (Halobacterium pharaonis): NP_5076A (Q3IMM9)
- Nitrosopumilus maritimus (strain SCM1): Nmar_1233 (A9A1F0)
- Picrophilus torridus (strain ATCC 700027 / DSM 9790 / JCM 10055 / NBRC 100828 / KAW 2/3): PTO0868 (Q6L0P9)
- Pyrobaculum aerophilum (strain ATCC 51768 / DSM 7523 / JCM 9630 / CIP 104966 / NBRC 100827 / IM2): PAE3284 (Q8ZTF1)
- Pyrobaculum arsenaticum (strain DSM 13514 / JCM 11321 / PZ6): Pars_1711 (A4WLJ5)
- Pyrobaculum calidifontis (strain DSM 21063 / JCM 11548 / VA1): Pcal_1764 (A3MX14)
- Pyrobaculum islandicum (strain DSM 4184 / JCM 9189 / GEO3): Pisl_0494 (A1RRU0)
- Pyrobaculum neutrophilum (strain DSM 2338 / JCM 9278 / NBRC 100436 / V24Sta) (Thermoproteus neutrophilus): Tneu_1532 (B1Y9M7)
- Pyrococcus abyssi (strain GE5 / Orsay): PYRAB16870 (Q9UY21)
- Pyrococcus furiosus (strain ATCC 43587 / DSM 3638 / JCM 8422 / Vc1): PF0254 (Q8U441)
- Pyrococcus horikoshii (strain ATCC 700860 / DSM 12428 / JCM 9974 / NBRC 100139 / OT-3): PH1909 (O59572)
- Saccharolobus islandicus (strain L.S.2.15 / Lassen #1) (Sulfolobus islandicus): LS215_1816 (C3MQZ9)
- Saccharolobus islandicus (strain M.14.25 / Kamchatka #1) (Sulfolobus islandicus): M1425_1688 (C3MWY7)
- Saccharolobus islandicus (strain M.16.27) (Sulfolobus islandicus): M1627_1804 (C3MZ47)
- Saccharolobus islandicus (strain M.16.4 / Kamchatka #3) (Sulfolobus islandicus): M164_1735 (C4KIC5)
- Saccharolobus islandicus (strain Y.G.57.14 / Yellowstone #1) (Sulfolobus islandicus): YG5714_1804 (C3N767)
- Saccharolobus islandicus (strain Y.N.15.51 / Yellowstone #2) (Sulfolobus islandicus): YN1551_1122 (C3NGG8)
- Saccharolobus solfataricus (strain ATCC 35092 / DSM 1617 / JCM 11322 / P2) (Sulfolobus solfataricus): SSO0416 (Q980A1)
- Staphylothermus marinus (strain ATCC 43588 / DSM 3639 / JCM 9404 / F1): Smar_0835 (A3DMS6)
- Sulfolobus acidocaldarius (strain ATCC 33909 / DSM 639 / JCM 8929 / NBRC 15157 / NCIMB 11770): Saci_0836 (Q4JAH6)
- Sulfurisphaera tokodaii (strain DSM 16993 / JCM 10545 / NBRC 100140 / 7) (Sulfolobus tokodaii): STK_03780 (Q975P2)
- Thermococcus kodakarensis (strain ATCC BAA-918 / JCM 12380 / KOD1) (Pyrococcus kodakaraensis (strain KOD1)): TK1697 (Q5JIY7)
- Thermococcus onnurineus (strain NA1): TON_1911 (B6YW36)
- Thermofilum pendens (strain DSM 2475 / Hrk 5): Tpen_0578 (A1RXQ3)
- Thermoplasma acidophilum (strain ATCC 25905 / DSM 1728 / JCM 9062 / NBRC 15155 / AMRC-C165): Ta1091 (Q9HJ80)
- Thermoplasma volcanium (strain ATCC 51530 / DSM 4299 / JCM 9571 / NBRC 15438 / GSS1): TV0483 (Q97BH2)

This is EC 2.7.1.237, GTP-dependent dephospho-CoA kinase.
Class: Transferases (EC 2.-.-.-) > Transferring phosphorus-containing groups (EC 2.7.-.-) > Phosphotransferases with an alcohol group as acceptor (EC 2.7.1.-)
Comments:
- The enzyme, characterized from the archaeon Thermococcus kodakarensis, participates in a coenzyme A biosynthesis pathway. cf. EC 2.7.1.24.
